Organism: Arabidopsis thaliana
Source: AraCyc 15.0

Reactions in order:
1. an acetoacetyl-[acp] + NADPH + H+ => a (3R)-3-hydroxybutanoyl-[acp] + NADP+ (EC 2.3.1.86, 2.3.1.85, 1.1.1.100)
   enzyme: acetoacetyl-[acyl-carrier-protein]:NADPH+ oxidoreductase, encoded by AT1G24360.1; evidence: experimental, PMID 1575676
2. a (3R)-3-hydroxybutanoyl-[acp] <=> H2O + a (2E)-but-2-enoyl-[acp] (EC 2.3.1.86, 2.3.1.85, 4.2.1.59)
   enzyme: 3-hydroxyacyl-[acyl-carrier-protein] dehydratase, encoded by AT2G22230.1; evidence: computational, experimental, PMID 19101548
   enzyme: fatty-acyl-CoA synthase, encoded by AT5G10160.1; evidence: computational
3. a (2E)-but-2-enoyl-[acp] + NADH + H+ => a butanoyl-[acp] + NAD+ (EC 1.3.1.9)
   no enzyme is linked to this step in the database
4. a butanoyl-[acp] + a malonyl-[acp] + H+ => a 3-oxohexanoyl-[acp] + CO2 + a soluble [acyl-carrier protein] (EC 2.3.1.41)
   enzyme: butyryl-[acp]:malonyl-[acyl-carrier protein] C-acyltransferase (decarboxylating), encoded by AT5G46290.3; located in mitochondrial matrix; evidence: experimental
   enzyme: β-ketoacyl-acyl-carrier-protein synthase I, encoded by AT1G74960.2; evidence: computational
5. a 3-oxohexanoyl-[acp] + NADPH + H+ => a (3R)-3-hydroxyhexanoyl-[acp] + NADP+ (EC 2.3.1.86, 2.3.1.85, 1.1.1.100)
   enzyme: (R)-3-hydroxyhexanoyl-[acyl-carrier-protein]:NADP+ oxidoreductase, encoded by AT1G24360.1; evidence: experimental, PMID 1575676
6. a (3R)-3-hydroxyhexanoyl-[acp] => a (2E)-hex-2-enoyl-[acp] + H2O (EC 2.3.1.86, 2.3.1.85, 4.2.1.59)
   no enzyme is linked to this step in the database
7. a (2E)-hex-2-enoyl-[acp] + NADH + H+ => a hexanoyl-[acp] + NAD+ (EC 1.3.1.9)
   no enzyme is linked to this step in the database
8. a hexanoyl-[acp] + a malonyl-[acp] + H+ => a 3-oxooctanoyl-[acp] + CO2 + a soluble [acyl-carrier protein] (EC 2.3.1.41)
   enzyme: hexanoyl-[acp]:malonyl-[acyl-carrier protein] C-acyltransferase (decarboxylating), encoded by AT5G46290.3; located in mitochondrial matrix; evidence: experimental
   enzyme: β-ketoacyl-acyl-carrier-protein synthase I, encoded by AT1G74960.2; evidence: computational
9. a 3-oxooctanoyl-[acp] + NADPH + H+ => a (3R)-3-hydroxyoctanoyl-[acp] + NADP+ (EC 2.3.1.86, 2.3.1.85, 1.1.1.100)
   enzyme: (R)-3-hydroxyoctanoyl-[acyl-carrier-protein]:NADP+ oxidoreductase, encoded by AT1G24360.1; evidence: experimental, PMID 1575676
10. a (3R)-3-hydroxyoctanoyl-[acp] => a (2E)-oct-2-enoyl-[acp] + H2O (EC 2.3.1.86, 2.3.1.85, 4.2.1.59)
   no enzyme is linked to this step in the database
11. a (2E)-oct-2-enoyl-[acp] + NADH + H+ => an octanoyl-[acp] + NAD+ (EC 1.3.1.9)
   no enzyme is linked to this step in the database
12. an octanoyl-[acp] + a malonyl-[acp] + H+ => a 3-oxodecanoyl-[acp] + CO2 + a soluble [acyl-carrier protein] (EC 2.3.1.41)
   enzyme: octanoyl-[acp]:malonyl-[acyl-carrier protein] C-acyltransferase (decarboxylating), encoded by AT5G46290.3; located in mitochondrial matrix; evidence: experimental
   enzyme: β-ketoacyl-acyl-carrier-protein synthase I, encoded by AT1G74960.2; evidence: computational
13. a 3-oxodecanoyl-[acp] + NADPH + H+ => a (3R)-3-hydroxydecanoyl-[acp] + NADP+ (EC 2.3.1.86, 2.3.1.85, 1.1.1.100)
   enzyme: (R)-3-hydroxydecanoyl-[acyl-carrier-protein]:NADP+ oxidoreductase, encoded by AT1G24360.1; evidence: experimental, PMID 1575676
14. a (3R)-3-hydroxydecanoyl-[acp] => a (2E)-dec-2-enoyl-[acp] + H2O (EC 2.3.1.86, 2.3.1.85, 4.2.1.59)
   no enzyme is linked to this step in the database
15. a (2E)-dec-2-enoyl-[acp] + NADH + H+ => a decanoyl-[acp] + NAD+ (EC 1.3.1.9)
   no enzyme is linked to this step in the database
16. a decanoyl-[acp] + a malonyl-[acp] + H+ => a 3-oxododecanoyl-[acp] + CO2 + a soluble [acyl-carrier protein] (EC 2.3.1.41)
   enzyme: decanoyl-[acp]:malonyl-[acyl-carrier protein] C-acyltransferase (decarboxylating), encoded by AT5G46290.3; located in mitochondrial matrix; evidence: experimental
   enzyme: β-ketoacyl-acyl-carrier-protein synthase I, encoded by AT1G74960.2; evidence: computational
17. a 3-oxododecanoyl-[acp] + NADPH + H+ => a (3R)-3-hydroxydodecanoyl-[acp] + NADP+ (EC 2.3.1.86, 2.3.1.85, 1.1.1.100)
   enzyme: (R)-3-hydroxydodecanoyl-[acyl-carrier-protein]:NADP+ oxidoreductase, encoded by AT1G24360.1; evidence: experimental, PMID 1575676
18. a (3R)-3-hydroxydodecanoyl-[acp] [cytosol] => a (2E)-dodec-2-enoyl-[acp] [cytosol] + H2O [cytosol] (EC 2.3.1.86, 2.3.1.85, 4.2.1.59)
   no enzyme is linked to this step in the database
19. a (2E)-dodec-2-enoyl-[acp] + NADH + H+ => a dodecanoyl-[acp] + NAD+ (EC 1.3.1.9)
   no enzyme is linked to this step in the database
20. a dodecanoyl-[acp] + a malonyl-[acp] + H+ => a 3-oxotetradecanoyl-[acp] + CO2 + a soluble [acyl-carrier protein] (EC 2.3.1.86, 2.3.1.85, 2.3.1.41)
   enzyme: a dodecanoyl-[acp]:malonyl-[acyl-carrier protein] C-acyltransferase (decarboxylating), encoded by AT5G46290.3; located in mitochondrial matrix; evidence: experimental
   enzyme: fatty-acyl-CoA synthase, encoded by AT1G74960.2; evidence: computational
21. a 3-oxotetradecanoyl-[acp] + NADPH + H+ => a (3R)-3-hydroxytetradecanoyl-[acp] + NADP+ (EC 2.3.1.86, 2.3.1.85, 1.1.1.100)
   enzyme: (R)-3-hydroxymyristoyl-[acyl-carrier-protein]:NADP+ oxidoreductase, encoded by AT1G24360.1; evidence: experimental, PMID 1575676
22. a (3R)-3-hydroxytetradecanoyl-[acp] => a (2E)-tetradec-2-enoyl-[acp] + H2O (EC 2.3.1.86, 2.3.1.85, 4.2.1.59)
   no enzyme is linked to this step in the database
23. a (2E)-tetradec-2-enoyl-[acp] + NADH + H+ => a myristoyl-[acp] + NAD+ (EC 1.3.1.9)
   no enzyme is linked to this step in the database
24. a myristoyl-[acp] + a malonyl-[acp] + H+ => a 3-oxohexadecanoyl-[acp] + CO2 + a soluble [acyl-carrier protein] (EC 2.3.1.41)
   enzyme: myristoyl-[acyl-carrier protein]:malonyl-[acyl-carrier protein] C-acyltransferase (decarboxylating), encoded by AT5G46290.3; located in mitochondrial matrix; evidence: experimental
   enzyme: β-ketoacyl-acyl-carrier-protein synthase I, encoded by AT1G74960.2; evidence: computational
25. a 3-oxohexadecanoyl-[acp] + NADPH + H+ => a (3R)-3-hydroxyhexadecanoyl-[acp] + NADP+ (EC 2.3.1.86, 2.3.1.85, 1.1.1.100)
   enzyme: (R)-3-hydroxypalmitoyl-[acyl-carrier-protein]:NADP+ oxidoreductase, encoded by AT1G24360.1; evidence: experimental, PMID 1575676
26. a (3R)-3-hydroxyhexadecanoyl-[acp] => H2O + a (2E)-hexadec-2-enoyl-[acp] (EC 2.3.1.86, 2.3.1.85, 4.2.1.59)
   no enzyme is linked to this step in the database
27. a (2E)-hexadec-2-enoyl-[acp] + NADH + H+ => a palmitoyl-[acp] + NAD+ (EC 1.3.1.9)
   no enzyme is linked to this step in the database
28. a palmitoyl-[acp] + H2O => palmitate + a soluble [acyl-carrier protein] + H+ (EC 3.1.2.14; location: plastid stroma, cytosol)
   enzyme: acyl-lipid thioesterase, encoded by AT1G35290; evidence: experimental, PMID 24214063
   enzyme: oleoyl-[acyl-carrier-protein] hydrolase, encoded by AT1G66550.1; evidence: computational
29. palmitate + coenzyme A + ATP => palmitoyl-CoA + diphosphate + AMP (EC 6.2.1.3)
   enzyme: long-chain-fatty-acid-CoA ligase, encoded by AT4G23850.1, AT5G27600.1, AT1G77590.1, AT1G49430.1, AT2G47240.1, AT4G11030.1, AT3G05970.1, AT1G64400.1, AT2G04350.1; evidence: experimental, PMID 12177484
   enzyme: palmitate-CoA ligase, encoded by AT2G47245.1; evidence: computational
30. a dodecanoyl-[acp] + H2O => a soluble [acyl-carrier protein] + laurate + H+ (EC 3.1.2.21)
   no enzyme is linked to this step in the database
   follows step 19
31. laurate + coenzyme A + ATP => lauroyl-CoA + diphosphate + AMP (EC 6.2.1.3)
   no enzyme is linked to this step in the database

Genes (32): AT1G24360, AT2G22230, AT5G10160, KASI, FAB1, AT1G35290, WRKY67, LACS4, LACS7, LACS9, LACS2, LACS1, AT4G11030, LACS6, LACS3, AT2G47245, LACS8, AT1G63380, AT3G55310, AT3G46170, AT3G55290, AT1G10310, AT2G17845, AT1G62610, MOD1, AT5G64250, AAE13, ACOS5, AAE1, AAE11, AAE7, AT3G06460

Pathway name: palmitate biosynthesis II (bacteria and plants)

Identifier: PWY-5971
Synonyms: palmitic acid biosynthesis; de novo lipogenesis
Pathway class: Palmitate Biosynthesis
Linked pathways: a palmitoyl-[acp] -> cutin biosynthesis -> stearate biosynthesis II (bacteria and plants); an octanoyl-[acp] -> lipoate biosynthesis and incorporation I; an acetoacetyl-[acp] -> fatty acid biosynthesis initiation I
Evidence: author statement

Summary:
Palmitate is one of the most common saturated fatty acids found in animals and plants. It was discovered by Edmond Frémy in 1840 in saponified palm oil, of which it is a major component, and was named "palmitique". 

Palmitate is synthesized by stepwise condensation of C2 units to a growing acyl chain. Each elongation cycle results in the addition of two carbons to the acyl chain, and consists of four separate reactions. The first step is the condensation of a C2 unit with the nascent [acp]-bound acyl, forming a beta-ketoacyl-[acp] and CO2. This step is followed by reduction to a (3R)-3-hydroxyacyl-[acp], dehydration to a trans-delta2-enoyl-acyl-[acp], and a final reduction to form the elongated fatty acid-[acp]. This chain of event repeats itself several times, until the final product, palmitoyl-[acp], is formed. 

In plants, condensing enzyme KASI catalyzes the elongation cycle from C4 to C16 carbon length, and uses malonyl-ACP as the donor of C2 units. On the other hand, animals and lower eukaryotes such as yeast use malonyl-CoA as the C2 donor. 

Palmitoyl-[acp] is further extended to stearoyl-[acp] (see stearate biosynthesis II (bacteria and plants)) by condensing enzyme KASII. Additional specific condensing enzymes are required for further chain elongation to synthesize very long chain fatty acids (see very long chain fatty acid biosynthesis I).

The computational annotation and assignment of enzymes and genes to the pathway remain to be curated with literature information.
